Cytoprotective Polyketides from Sponge-Derived Fungus Lopadostoma pouzarii
Cytoprotective Polyketides from Sponge-Derived Fungus Lopadostoma pouzarii. Phan Thi Hoai Trinh, et al. Molecules. 2022 Nov;27(21):7650. PMC9655818, F7

Proposal biosynthetic pathway for compounds 1–3 and 8–10.
